Candidate Homo sapiens genes, from OCR of the figure and alias matching: BAX, FAS, ATF6

Caption: A summary model for the c-Jun N-terminal kinase (JNK)/c-Jun/activator protein 1 (AP-1)-mediated signaling pathway in anticancer drug-induced cell death. Anticancer drugs that damage DNA and tubulin activate JNK, causing c-Jun/AP-1 to dimerize predominantly with Fra-1 and activate target genes such as Bax/Bak and Fas L, which activate the caspase cascade in an AP-1-dependent pathway leading to apoptotic cell death. JNK phosphorylates and inactivates antiapoptotic proteins such as B-cell lymphoma (Bcl)-2 and Bcl-xL, which in turn activate Bax and cause apoptotic cell death. JNK also activates growth arrest- and DNA damage-inducible gene 153 (Gadd153), which is induced by AP-1-dependent and -independent pathways in endoplasmic reticulum (ER)-mediated cell death. ER stress and p53 induction by anticancer drugs activates Gadd153 and causes ER-mediated cell death. JNK phosphorylates Beclin-1, dissociates from Bcl-2, and induces autophagic cell death. The JNK-mediated upregulation of autophagy-related genes (ATGs) involves the AP-1 transcription factor complex. In response to DNA damage, JNK mediates apoptosis by phosphorylating p53, stabilizing p73, dimerizing p53 and p73, and promoting the expression of proapoptotic target genes such as Bax and Puma. Abbreviations: VBL, vinblastine; PTX, paclitaxel; DTX, docetaxel; UV, ultraviolet; RT, radiation therapy; UPR, unfolded protein response; IRE1, inositol-requiring 1; PERK, protein kinase-like ER kinase; ATF6, activating transcription factor 6; CHOP, CCAAT/enhancer-binding protein homologous protein; DR, death receptor; DISC, death-induced signaling complex; Mcl-1, myeloid cell leukemia 1. This figure was custom-made by Wiley Editing Services based on our freehand drawing
Paper: Impact of Complex Apoptotic Signaling Pathways on Cancer Cell Sensitivity to Therapy. Ryungsa Kim, et al. Cancers (Basel). 2024 Mar;16(5). PMC10930821, F3
Pathway figure: Summary model for the c-Jun N-terminal kinase (JNK)/c-Jun/activator protein 1 (AP-1)-mediated signaling pathway in anticancer drug-induced cell death
